Pathway figure: Gasotransmitters in Gut Peptide Actions
Paper: The Role of Gasotransmitters in Gut Peptide Actions. Wout Verbeure, et al. Front Pharmacol. 2021;12:720703. PMC8329365, F3

Caption: The hydrogen sulfide pathway (H2S) including involved substrates and enzymes. H2S is produced through enzymatic pathways of CSE, CBS and 3-MST. In addition, intestinal bacteria can also secrete H2S, and several exogenous substrates exist. Vitamin B6 and iron are also required for the non-enzymatic synthesis of H2S in blood. H2S exerts antioxidant effects through several mechanisms, such as increasing expression of AOE, by activating the transcription factor NRF2. CSE, Cystathionine gamma-lyase; CBS, Cystathionine beta-synthase; 3-MST, 3-mercatopyruvate; VitB, Vitamin B6; AOE, Antioxidant enzymes; NRF2, Nuclear factor erythroid-derived 2-like 2
